YY1: innate immunity interactions
Curated in InnateDB. Organism: Homo sapiens.

APP physically associates with YY1 (physical association). protein array, PMID 21832049
BMI1 physically associates with YY1 (physical association). coimmunoprecipitation, epithelial cell, prostate gland, PMID 24457600
RNF2 (RING1B) physically associates with YY1 (physical association). anti bait coimmunoprecipitation, epithelial cell, prostate gland, PMID 24457600
SUZ12 physically associates with YY1 (physical association). anti bait coimmunoprecipitation, epithelial cell, prostate gland, PMID 24457600
YY1 physically associates with IL4 promoter (physical association; IL4 DNA). chromatin immunoprecipitation assay, CD4-positive, alpha-beta T cell, umbilical cord, PMID 21989417
YY1 physically associates with KIR3DL1 promoter (physical association). electrophoretic mobility supershift assay, natural killer cell, acute lymphoblastic leukemia cell line, PMID 16818466
YY1 transcriptionally down-regulates FCER1A (transcriptional regulation). electrophoretic mobility supershift assay, PMID 19685047; chromatin immunoprecipitation assay, monocyte, histiocytic lymphoma cell, PMID 19685047